Organism: Homo sapiens

Regulation collected from pathway and interaction resources:
- AR (Androgen receptor) regulates transcription of [this gene product] [HTRIdb; PMID 20610535]
- FOXP3 (Forkhead box protein P3) regulates transcription of [this gene product] [HTRIdb; PMID 20554955]
- Phosphorylation at Ser287 by PRKCB [PhosphoSite, REACH; PMID 23425659]
- Binding partners, no direction known: OSBPL10 [HINT, IntAct; PMID 19615732, 22906437]; OSBPL11 [HINT, IntAct; PMID 19615732, 20599956, 22906437, 35271311]; VAPA [ELM, HINT, Lit-BM-17; PMID 15212954, 17804640, 19615732, 33961781, 35271311, 25681634, 26496610]; VAPB [ELM, HINT; PMID 15212954, 17804640, 19615732, 23736259, 33961781, 35271311]

Intercellular roles and location: intracellular, transmembrane

Target: OSBPL9
Identifier: Q96SU4
Protein name: Oxysterol-binding protein-related protein 9